Neuroimmune mediated depression
Natural antidepressants in neuroimmunomodulation: molecular mechanisms, action targets, and therapeutic potential. Shimeng Lv, et al. Front Immunol. 2025;16(NA). PMC12420286, F1

Neuroimmune mediated depression. In a healthy brain, the BBB remains structurally intact, neuronal functions are normal, neurotransmitter homeostasis is maintained, and glial cells show no signs of aberrant activation or damage. Conversely, in the context of depression under stress, BBB integrity is compromised. This breach allows peripheral harmful agents to enter the CNS, triggering aberrant microglial activation. Consequently, associated inflammatory signaling pathways become hyperactive, ultimately leading to neuronal injury. CNS, central nervous system. ATP, Adenosine Triphosphate. LPS, lipopolysaccharide. NF-κB, nuclear factor-kappaB. GSDM, gasdermin

Possible Homo sapiens genes, matched automatically to the figure's text: ATP8A2, P2RX7, TLR1, TLR2, TLR3, TLR4, TLR5, TLR6, TLR7, TLR8, TLR9, TLR10, IL18, GSDMD, NFKB1, RELA, RELB, REL, NFKB2, IRF6
